DRS2, aminophospholipid-translocating P4-type ATPase DRS2 (Saccharomyces cerevisiae S288c)
============================================================

Lipid-related gene in the LIPID MAPS Proteome Database (LMP006978). Gene ID 851207. UniProt P39524.

Synonyms: FUN38; SWA3
Alternate names: aminophospholipid-translocating P4-type ATPase DRS2
EC Number: 3.6.3.1
Catalytic Activity: ATP + H(2)O + phospholipid(Side 1) = ADP + phosphate + phospholipid(Side 2).
Function: This magnesium-dependent enzyme catalyzes the hydrolysis of ATP coupled with the transport of phospholipids (Potential). Seems to be involved in ribosome assembly. {ECO:0000305}.
Similarity: Belongs to the cation transport ATPase (P-type) (TC 3.A.3) family. Type IV subfamily. {ECO:0000305}.
Subcellular Location: Golgi apparatus, trans-Golgi network membrane {ECO:0000269 PubMed:12372257, ECO:0000269 PubMed:14562095}; Multi-pass membrane protein {ECO:0000269 PubMed:12372257, ECO:0000269 PubMed:14562095}.
Subunit: Interacts with CDC50. {ECO:0000269 PubMed:15090616}.
Reactome pathways: Ion channel transport; Ion transport by P-type ATPases; Transmembrane transport of small molecules
GO function: ATP binding (IEA); cation-transporting ATPase activity (IEA); magnesium ion binding (IEA); phospholipid-translocating ATPase activity (IMP)
GO process: endocytic recycling (IMP); endocytosis (IGI); intracellular protein transport (IGI); phospholipid translocation (IMP); post-Golgi vesicle-mediated transport (IMP); ribosomal small subunit assembly (IMP)
GO component: integral component of membrane (IEA); trans-Golgi network (IDA)
Domains: ATPase_P-typ_transduc_dom_A; Cation_transp_P_typ_ATPase; HAD-like domain; P-type ATPase, cytoplasmic domain N; P-type ATPase, phosphorylation site; P-type ATPase, subfamily IV